A drug

## Properties
- Formula: C7H7NO2
- Exact mass: 137.0477
- Mol weight: 137.14

## Efficacy
- Ultraviolet screen

## Targets
- SCN1A
- SCN2A
- SCN3A
- SCN4A
- SCN5A
- SCN8A
- SCN9A
- SCN10A
- SCN11A

## Class
- Neuropsychiatric agent
- DG02030  Anesthetics
- DG01675  Local anesthetic
- DG01674  Esterified local anesthetic

This drug is Aminobenzoic acid (USP).
KEGG drug D02456
Also called: p-Aminobenzoic acid; RVPaba lipstick (TN)

## Classification
- Anatomical Therapeutic Chemical (ATC) classification > D DERMATOLOGICALS > D02 EMOLLIENTS AND PROTECTIVES > D02B PROTECTIVES AGAINST UV-RADIATION > D02BA Protectives against UV-radiation for topical use > D02BA01 Aminobenzoic acid
- Drug groups > Neuropsychiatric agent > DG02030  Anesthetics > DG01675  Local anesthetic > DG01674  Esterified local anesthetic > DG00379  Aminobenzoic acid
- Target-based classification of drugs > Ion channels > Voltage-gated ion channels > Sodium channels > SCN1A
- Target-based classification of drugs > Ion channels > Voltage-gated ion channels > Sodium channels > SCN2A
- Target-based classification of drugs > Ion channels > Voltage-gated ion channels > Sodium channels > SCN3A
- Target-based classification of drugs > Ion channels > Voltage-gated ion channels > Sodium channels > SCN4A
- Target-based classification of drugs > Ion channels > Voltage-gated ion channels > Sodium channels > SCN5A
- Target-based classification of drugs > Ion channels > Voltage-gated ion channels > Sodium channels > SCN8A
- Target-based classification of drugs > Ion channels > Voltage-gated ion channels > Sodium channels > SCN9A
- Target-based classification of drugs > Ion channels > Voltage-gated ion channels > Sodium channels > SCN10A
- Target-based classification of drugs > Ion channels > Voltage-gated ion channels > Sodium channels > SCN11A

## Comment
- Same as: C00568
- ATC code: D02BA01
- Chemical structure group: DG00379
- Product (DG00379): D00552<JP>

## Cross-references
- CAS: 150-13-0
- PubChem: 7849513
- ChEBI: 30753
- PDB-CCD: PAB[PDBj]
- LigandBox: D02456
- J-GLOBAL: J5.852A
